Reaction: H(+) (MNXM1) [side 1] + ADP (MNXM40333) [side 1] + Octadecynoyl-CoA (MNXM90369) [side 1] + phosphate (MNXM9) [side 1] = ATP (MNXM3) [side 1] + Octadecynoyl-CoA (MNXM90369) [side 2] + H2O (WATER) [side 1]
Mass and charge balanced. Transport between compartments.
Compounds:
- H(+) (MNXM1; mnx:PROTON), H, charge 1, SMILES [H+]
- ADP (MNXM40333; chebi:456216), C10H12N5O10P2, charge -3, SMILES NC1=NC=NC2=C1N=CN2[C@@H]1O[C@H](COP(=O)([O-])OP(=O)([O-])[O-])[C@@H](O)[C@H]1O
- Octadecynoyl-CoA (MNXM90369; seedM:cpd15272)
- phosphate (MNXM9; chebi:43474), HO4P, charge -2, SMILES [H]OP(=O)([O-])[O-]
- ATP (MNXM3; chebi:30616), C10H12N5O13P3, charge -4, SMILES NC1=NC=NC2=C1N=CN2[C@@H]1O[C@H](COP(=O)([O-])OP(=O)([O-])OP(=O)([O-])[O-])[C@@H](O)[C@H]1O
- H2O (WATER; mnx:WATER), H2O, charge 0, SMILES [H]O[H]

The same reaction in each source database:
- ModelSEED: H2O [inside] + ATP [inside] + Octadecynoyl-CoA [outside] = ADP [inside] + Phosphate [inside] + H+ [inside] + Octadecynoyl-CoA [inside]

Names: fatty acyl-CoA peroxisomal transport via ABC system; FA182COAabcp; fatty acyl-CoA transport via ABC system

Source identifiers: ModelSEED rxn09843
MetaNetX MNXR136129
